# Polycomb repressive complex 1, RING1-PCGF4-CBX7-PHC3 variant
Organism: Homo sapiens
Complex Portal accession: CPX-7515
Also called: RING1A-PCGF2-CBX7-PHC3 complex; cPRC1.4 complex; Canonical PRC1 complex

E3 ubiquitin-protein ligase that acts as a transcriptional repressor by mediating the monoubiquitination of Lys-119 of histone H2A, compacting chromatin, stalling RNA polymerase II and transcriptionally silencing genes. CBX7 plays a role in stem cell self-renewal.

Properties: The RING1 and PCGF component associate through extensive contacts between partially hydrophilic surfaces of their RING fingers, forming a heterodimeric RING ubiquitin ligase. The Ub-like motif in RING1 binds the CBX protein. Ub-like motifs of PCGF2/4 proteins bind PHC family members. PRC1 aggregates may form in a cooperativity-driven, hierarchical manner, for example through heterodimerization of RING1-RING2. MBT domain (IPR004092) proteins are often found associated with these complexes.

Gene Ontology: negative regulation of DNA-templated transcription (GO:0045892); histone ubiquitin ligase activity (H2A-K119 specific) (GO:0140862); chromatin (GO:0000785); heterochromatin formation (GO:0031507); PRC1 complex (GO:0035102)

Components:
CBX7 (Chromobox protein homolog 7, UniProt O95931)
BMI1 (Polycomb complex protein BMI-1, UniProt P35226)
RING1 (E3 ubiquitin-protein ligase RING1, UniProt Q06587)
PHC3 (Polyhomeotic-like protein 3, UniProt Q8NDX5)

EC: 2.3.2.27
Evidence: biological system reconstruction evidence based on inference from background scientific knowledge used in manual assertion (ECO:0005547)
References: PMID 28087428, PMID 33202645, PMID 34009336, PMID 34659360, PMID 34680880